A drug

[Properties]
Formula: C23H26N2O2. C4H6O4
Exact mass: 480.2260
Mol weight: 480.55

[Efficacy]
Overactive bladder agent, Muscarinic acetylcholine receptor antagonist

[Targets]
CHRM3

[Pathways of the targets]
Calcium signaling pathway (hsa04020)
Neuroactive ligand-receptor interaction (hsa04080)
Cholinergic synapse (hsa04725)

[Metabolism]
Enzyme: CYP3A4

[Class]
Neuropsychiatric agent
DG01491  Muscarinic cholinergic receptor antagonist
Metabolizing enzyme substrate
DG01633  CYP3A/CYP3A4 substrate
DG02913  CYP3A4 substrate

This drug is Solifenacin succinate (JAN/USAN/INN).
KEGG drug D01269
Also called: Vesicare (TN)

[Products]
SOLIFENACIN SUCCINATE (Actavis Pharma), SOLIFENACIN SUCCINATE (Ajanta Pharma USA), SOLIFENACIN SUCCINATE (Alembic Pharmaceuticals Limited), SOLIFENACIN SUCCINATE (Alembic Pharmaceuticals), SOLIFENACIN SUCCINATE (Amneal Pharmaceuticals NY LLC), SOLIFENACIN SUCCINATE (Apotex Corp.), SOLIFENACIN SUCCINATE (Ascend Laboratories), SOLIFENACIN SUCCINATE (Aurobindo Pharma Limited), SOLIFENACIN SUCCINATE (AustarPharma LLC), SOLIFENACIN SUCCINATE (AvKARE), SOLIFENACIN SUCCINATE (Bryant Ranch Prepack), SOLIFENACIN SUCCINATE (Bryant Ranch Prepack), SOLIFENACIN SUCCINATE (Bryant Ranch Prepack), SOLIFENACIN SUCCINATE (Bryant Ranch Prepack), SOLIFENACIN SUCCINATE (Bryant Ranch Prepack), SOLIFENACIN SUCCINATE (Bryant Ranch Prepack), SOLIFENACIN SUCCINATE (Bryant Ranch Prepack), SOLIFENACIN SUCCINATE (Bryant Ranch Prepack), SOLIFENACIN SUCCINATE (Bryant Ranch Prepack), SOLIFENACIN SUCCINATE (Camber Pharmaceuticals), SOLIFENACIN SUCCINATE (Glenmark Pharmaceuticals), SOLIFENACIN SUCCINATE (Golden State Medical Supply), SOLIFENACIN SUCCINATE (MSN LABORATORIES PRIVATE LIMITED), SOLIFENACIN SUCCINATE (Macleods Pharmaceuticals Limited), SOLIFENACIN SUCCINATE (Novadoz Pharmaceuticals LLC), SOLIFENACIN SUCCINATE (Proficient Rx LP), SOLIFENACIN SUCCINATE (Proficient Rx LP), SOLIFENACIN SUCCINATE (Proficient Rx LP), SOLIFENACIN SUCCINATE (Proficient Rx LP), SOLIFENACIN SUCCINATE (Proficient Rx LP), SOLIFENACIN SUCCINATE (ScieGen Pharmaceuticals), SOLIFENACIN SUCCINATE (Unichem Pharmaceuticals (USA)), SOLIFENACINE SUCCINATE (Cipla USA)

[Classification]
Anatomical Therapeutic Chemical (ATC) classification > G GENITO URINARY SYSTEM AND SEX HORMONES > G04 UROLOGICALS > G04B UROLOGICALS > G04BD Drugs for urinary frequency and incontinence > G04BD08 Solifenacin
USP drug classification > Genitourinary Agents > Antispasmodics, Urinary > Cholinergic Muscarinic Antagonists > Solifenacin
Therapeutic category of drugs in Japan > 2  Agents affecting individual organs > 25  Urogenital and anal organ agents > 259  Miscellaneous > 2590  Miscellaneous
Drug groups > Neuropsychiatric agent > DG01491  Muscarinic cholinergic receptor antagonist > DG00481  Solifenacin
Drug groups > Metabolizing enzyme substrate > DG01633  CYP3A/CYP3A4 substrate > DG02913  CYP3A4 substrate > DG00481  Solifenacin
Target-based classification of drugs > G Protein-coupled receptors > Rhodopsin family > Acetylcholine (muscarinic) > CHRM3
New drug approvals in the USA [br08319.html] > New molecular entities and new therapeutic biological products
New drug approvals in Japan [br08318.html] > Drugs with new active ingredients
New drug approvals in the USA, Europe and Japan [br08328.html] > Approval dates by FDA, EMA and PMDA
Drug metabolizing enzymes and transporters [br08309.html] > Drug metabolizing enzymes

[Comment]
Treatment for relief of symptoms of urinary frequency, urinary urgency, or urge urinary incontinence (UUI) associated with an overactive bladder
Therapeutic category: 2590
ATC code: G04BD08
Chemical structure group: DG00481
Product (DG00481): D01269<JP/US>

[Cross-references]
CAS: 242478-38-2
PubChem: 7848332
ChEBI: 32151
LigandBox: D01269
NIKKAJI: J1.594.870A
